MNXR168425: reaction in the MetaNetX namespace

Reaction: S-sulfanyl-L-cysteinyl-[cysteine desulfurase] (MNXM1090430) + (sulfur carrier)-H (MNXM1090953) = L-cysteinyl-[cysteine desulfurase] (MNXM1090431) + (sulfur carrier)-SH (MNXM1090952)
Not balanced or not checked.
Compounds:
- S-sulfanyl-L-cysteinyl-[cysteine desulfurase] (MNXM1090430; rheaG:12157)
- (sulfur carrier)-H (MNXM1090953; rheaG:14739)
- L-cysteinyl-[cysteine desulfurase] (MNXM1090431; rheaG:12158)
- (sulfur carrier)-SH (MNXM1090952; rheaG:14737)

The same reaction in each source database:
- Rhea 43888: S-sulfanyl-L-cysteinyl-[cysteine desulfurase] + (sulfur carrier)-H = L-cysteinyl-[cysteine desulfurase] + (sulfur carrier)-SH
